Candidate Homo sapiens genes, from OCR of the figure and alias matching: ABCC10, ABCC5, TP53INP1, TP53INP2

Caption: Regulatory roles of let-7f in cancer therapy response and drug resistance (A) In breast cancer, low-dose metronomic (LDM) paclitaxel treatment downregulates let-7f expression, leading to increased expression of the THBS1 gene and subsequent upregulation of thrombospondin-1 (TSP-1). Elevated TSP-1 enhances anti-angiogenesis, contributing to the therapeutic effect. However, long-term LDM paclitaxel treatment results in an adaptive increase in let-7f expression, which suppresses THBS1 expression and reduces TSP-1 levels. This loss of anti-angiogenic activity promotes drug resistance (B) Let-7d-3p enhances chemosensitivity in ovarian cancer by targeting drug resistance-related pathways. In ovarian cancer, let-7d-3p (a family member sharing high sequence homology with let-7f) suppresses the expression of ABC transporters and HIF-1, thereby inhibiting drug resistance-related signaling pathways. This regulation ultimately enhances the sensitivity of tumor cells to chemotherapeutic drugs (C) In leukemia, reduced let-7f expression leads to upregulation of the drug transporters ABCC5 and ABCC10 (by relieving let-7f-mediated suppression of their 3′-UTRs), which decreases intracellular accumulation of doxorubicin (ADR) and induces ADR resistance (D) In colorectal cancer, elevated let-7f-5p directly inhibits the expression of pro-apoptotic proteins including TP53INP1, TP53INP2, and Caspase-3, thereby reducing the sensitivity of tumor cells to chemotherapeutic drugs and promoting chemoresistance
Paper: Unraveling Let-7f in oncology: a tumor suppressor with emerging clinical significance. Jianhua Deng, et al. Front Cell Dev Biol. 2026 May 29;14(NA). PMC13260257, F4
Pathway figure: Unraveling Let-7f in oncology: a tumor suppressor with emerging clinical significance
